Myo-inositol biosynthesis in Hordeum vulgare (Barley)

Class: Polyol metabolism

Sub-pathway: myo-inositol from D-glucose 6-phosphate
Step 1 of 2: Inositol-3-phosphate synthase, UniProt O65195, EC 5.5.1.4
  D-glucose 6-phosphate = 1D-myo-inositol 3-phosphate [RHEA:10716]
  Cofactors: NAD(+)
  Location: Cytoplasm, cytosol. Nucleus
